Pathway figure: Proposed model for the action of KP-A021 on the RANK signaling pathways in osteoclast differentiation, bone resorption, and cytoskeletal rearrangement
Paper: The 1,2,3-triazole derivative KP-A021 suppresses osteoclast differentiation and function by inhibiting RANKL-mediated MEK-ERK signaling pathway. Hye Jung Ihn, et al. Exp Biol Med (Maywood). 2015 Dec;240(12):1690-1697. PMC4935337, F6
Candidate Homo sapiens genes, from OCR of the figure and alias matching: TRAF2, TRAF6, SRC, TAB2, TAB1, NFATC1
Candidate Mus musculus genes, from OCR of the figure and alias matching: Traf2, Traf6, Src, Tab2, Tab1, Nfatc1

Caption: Proposed model for the action of KP-A021 on the RANK signaling pathways in osteoclast differentiation, bone resorption, and cytoskeletal rearrangement. Schematic drawing was modified from the KEGG schema (hsa04380)
